bucindolol
Mesocricetus auratus, Comparative Toxicogenomics Database, MeSH C024307

Bucindolol results in decreased expression of protein:
- ADRB2 (PMID 11392464)
